An IL-1-induced signaling pathway is mediated by K63-linked polyubiquitination of IRF1
K63-linked polyubiquitination of IRF1: an essential step in the IL-1 signaling cascade. Tianxiao Wang, et al. Cell Mol Immunol. 2014 Sep;11(5):407-409. PMC4197205, Figure 1

An IL-1-induced signaling pathway is mediated by K63-linked polyubiquitination of IRF1. Upon stimulation by IL-1, IL-1R recruits MyD88 adapter, IRAK4, IRAK1, MEKK3 and TRAF6. This results in recruitment of a series of signaling molecules and consequent activation of MAPKs, followed by translocation of NF-κB to the nucleus where it induces the expression of genes encoding IRF1, cIAP2 and a variety of cytokines. Newly synthesized IRF1 undergoes K63 polyubiquitination with TRAF6-associated cIAP2. This K63-linked polyubiquitination is regulated by S1P, which is generated by SphK1 upon activation of IL-1. Subsequently, IRF1 translocates to the nucleus and activates expression of IRF1-dependent genes, including those encoding chemokines such as CCL5 and CXCL10. MAPK, mitogen-activated protein kinase; NF-κB, nuclear factor κB.

Possible Homo sapiens genes, matched automatically to the figure's text: SPHK1, TRAF6, CCL5
